EC 4.2.3.38: alpha-bisabolene synthase

Class: Lyases (EC 4.-.-.-) > Carbon-oxygen lyases (EC 4.2.-.-) > Acting on phosphates (EC 4.2.3.-)
Reaction catalysed:
- (2E,6E)-farnesyl diphosphate = (E,R)-alpha-bisabolene + diphosphate
Rhea reactions: (2E,6E)-farnesyl diphosphate = (E,R)-alpha-bisabolene + diphosphate (RHEA:25436)
Comments:
- While unlikely to encounter geranyl diphosphate (GDP) in vivo as it is localized to plastids, the enzyme can use GDP as a substrate in vitro to produce (+)-(4R)-limonene (cf. EC 4.2.3.20).
- Induced as part of a defense mechanism in the grand fir Abies grandis as a response to stem wounding.
- Formerly EC 4.2.3.n1.
Cofactors recorded on its proteins: Mn(2+) (4), Mg(2+) (3), K(+) (2)
Pathways recorded on its proteins:
- Terpene metabolism; oleoresin biosynthesis (3)
- Secondary metabolite biosynthesis; terpenoid biosynthesis (1)

Swiss-Prot proteins (4 in 4 organisms):
- Abies grandis (Grand fir) (Pinus grandis): ag1 (O81086)
- Hedychium coronarium (White butterfly ginger-lily): TPS8 (U5PZT6)
- Pseudolarix amabilis (Golden larch) (Pseudolarix kaempferi): TPS5 (A0A1L6Z3A5)
- Pseudotsuga menziesii (Douglas-fir) (Abies menziesii): P85964
